Wwox: innate immunity interactions
Curated in InnateDB. Organism: Mus musculus.

MAPK8 physically interacts with Wwox (physical interaction). two hybrid, PMID 12514174
Tal1 interacts with Wwox (physical association; Wwox dna). chromatin immunoprecipitation assay, hematopoietic progenitor cell, hematopoietic cell line, PMID 19346495
Trp53 physically interacts with Wwox (physical interaction). coimmunoprecipitation, fibroblast, connective tissue, PMID 12514174
Zfp322a interacts with Wwox (physical association; Wwox dna). chromatin immunoprecipitation array, embryonic stem cell line, PMID 24550733